Wnt signaling pathways and their modulation by pharmacological molecules
Inflammation and Wnt Signaling: Target for Immunomodulatory Therapy?. Imen Jridi, et al. Front Cell Dev Biol. 2020;8:615131. PMC7890028, F1

Wnt signaling pathways and their modulation by pharmacological molecules. (A) In the absence of Wnt, β-catenin is phosphorylated and degraded by the destruction complex. (B) β-catenin is accumulated in the cytoplasm and translocated to the nucleus, where it binds to TCF/LEF proteins, leading to the transcription of target genes. (C) PCP is one of two major non-canonical pathways and is involved in cell migration, motility, and polarity. (D) The Ca2+-dependant pathway involves the release of intracellular free calcium, which regulates a number of calcium-dependent signaling molecules, including PKC, CamKII, and the phosphatase calcineurin, which dephosphorylates NFAT. TCF, T cell factor; LEF, lymphoid enhancer factor; PKC, protein kinase C; CamKII, calmodulin kinase II; NFAT, Nuclear Factor of Activated T cells; PLC, Phospholipase C; IP3, inositol tri phosphate.

Automatic matches of the figure's words to Homo sapiens gene names (unchecked): RYK, APC, CTNNB1
